Caption: Scheme of a metabolic pathway based on the heatmap generated from GC-MS data from Meju samples reveals metabolic changes during fermentation for 0–24 h among samples using different starters. Metabolite compounds described as color of compound name: Blue, higher levels in Group B inoculated only A. oryzae than in Group C individually inoculated with A. oryzae and B. velezensis; Red, higher levels in Group C than in Group D co-inoculated simultaneously with A. oryzae and B. velezensis; Black, higher levels in Group D than in Group C.
Paper: Comparative Evaluation of Quality and Metabolite Profiles in Meju Using Starter Cultures of Bacillus velezensis and Aspergillus oryzae. Na-Young Gil, et al. Foods. 2022 Jan;11(1):68. PMC8750880, F4
Pathway figure: Comparative Evaluation of Quality and Metabolite Profiles in Meju Using Starter Cultures of Bacillus velezensis and Aspergillus oryzae
